Cadmium Chloride (part 1 of 2)
Sus scrofa, Comparative Toxicogenomics Database, MeSH D019256

Cadmium Chloride results in increased expression of mRNA:
- ALOX15, ALOX5, CXCL8, IL1B, IL2, IL6, MLKL, NKRF, NOS2, PTGER3, PTGS2, RIPK1, RIPK3, SMAD2, SMAD3, SMAD4, TGFB1, TGFBR1, TGFBR2, TNF, TNFRSF1A (PMID 33626375)
- EGR1, JUN, MYC (PMID 7564105)
- ATF4, HSPA5 (PMID 16759985)
- DDIT3, HSP90B1 (PMID 17464326)
- AQP1 (PMID 20576581)
- FOS (PMID 18086661)

Cadmium Chloride results in increased expression of protein:
- MLKL, NOS2, PTGES3, PTGS2, RIPK1, RIPK3, TGFB1, TNF, TNFRSF1A (PMID 33626375)
- BAK1, BAX, CASP3, CASP9 (PMID 26607349)
- ATF4, HSP70, HSPA5 (PMID 16759985)
- BCL2 (PMID 23575899)

Cadmium Chloride results in decreased expression of mRNA:
- CAT, FPR2, GPX1, GSTO1, IL10, NFE2L2, NQO1, SMAD7, SOD1, SOD2 (PMID 33626375)
- CLIC5, LRP2 (PMID 20576581)
- HSPA5 (PMID 20600546)
- MIR125A (PMID 26607349)

Cadmium Chloride results in decreased expression of protein:
- FPR2, NFE2L2, SMAD7 (PMID 33626375)
- CLIC5, LRP2 (PMID 20576581)
- BCL2 (PMID 26607349)

Cadmium Chloride results in increased phosphorylation of protein:
- EIF2S1, HSPA5 (PMID 20600546)
- MAPK8, MAPK9 (PMID 10696784)
- EIF2A (PMID 16759985)
- EIF2AK3 (PMID 17464326)

Cadmium Chloride results in increased cleavage of protein:
- CASP3, PARP1 (PMID 16785314)
- ATF6 (PMID 17464326)

Cadmium Chloride results in decreased activity of protein:
- GLRX, IDH2 (PMID 16785314)
- CAT (PMID 23904328)

Cadmium Chloride results in increased degradation of protein:
- CLIC5, LRP2 (PMID 20576581)

Cadmium Chloride results in increased expression of:
- ATF4 (PMID 20600546)

Cadmium Chloride results in increased activity of protein:
- CASP3 (PMID 17383151)

Cadmium Chloride affects the folding of protein:
- IDH2 (PMID 16785314)

Cadmium Chloride binds to protein:
- IDH2 (PMID 16785314)

Cadmium Chloride affects the localization of protein:
- RELA (PMID 23575899)

Cadmium Chloride results in increased splicing of mRNA:
- XBP1 (PMID 17464326)

Interactions in context:
- [Cadmium Chloride results in increased abundance of Cadmium] which results in increased expression of ACADM mRNA (PMID 34416349)
- [Cadmium Chloride results in increased abundance of Cadmium] which results in increased expression of ACOX1 mRNA (PMID 34416349)
- [Cadmium Chloride results in increased abundance of Cadmium] which results in decreased expression of AKT1 mRNA (PMID 33493553)
- [Cadmium Chloride results in increased abundance of Cadmium] which results in decreased phosphorylation of AKT1 protein (PMID 33493553)
- [Cadmium Chloride results in increased abundance of Cadmium] which results in decreased expression of ARG1 mRNA (PMID 34416349)
- [Cadmium Chloride results in increased abundance of Cadmium] which results in increased expression of ATF4 mRNA (PMID 33891997)
- [Cadmium Chloride results in increased abundance of Cadmium] which results in increased expression of ATF4 protein (PMID 33891997)
- Cycloheximide inhibits the reaction [Cadmium Chloride results in increased expression of ATF4 protein] (PMID 16759985)
- 4-(2-aminoethyl)benzenesulfonylfluoride inhibits the reaction [Cadmium Chloride results in increased cleavage of ATF6 protein] (PMID 17464326)
- [Cadmium Chloride results in increased abundance of Cadmium] which results in increased expression of ATF6 mRNA (PMID 33891997)
- [Cadmium Chloride results in increased abundance of Cadmium] which results in increased expression of ATF6 protein (PMID 33891997)
- [Cadmium Chloride co-treated with MIR125A mRNA mutant form] results in increased expression of BAK1 protein (PMID 26607349)
- [Cadmium Chloride results in increased abundance of Cadmium] which results in increased expression of BAK1 mRNA (PMID 33493553)
- MIR125A mRNA inhibits the reaction [Cadmium Chloride results in increased expression of BAK1 protein] (PMID 26607349)
- Sodium Selenite inhibits the reaction [[Cadmium Chloride co-treated with MIR125A mRNA mutant form] results in increased expression of BAK1 protein] (PMID 26607349)
- Sodium Selenite inhibits the reaction [Cadmium Chloride results in increased expression of BAK1 protein] (PMID 26607349)
- [Cadmium Chloride co-treated with MIR125A mRNA mutant form] results in increased expression of BAX protein (PMID 26607349)
- [Cadmium Chloride results in increased abundance of Cadmium] which results in increased expression of BAX mRNA (PMID 33493553)
- [Cadmium Chloride results in increased abundance of Cadmium] which results in increased expression of BAX protein (PMID 33493553)
- MIR125A mRNA inhibits the reaction [Cadmium Chloride results in increased expression of BAX protein] (PMID 26607349)
- Sodium Selenite inhibits the reaction [[Cadmium Chloride co-treated with MIR125A mRNA mutant form] results in increased expression of BAX protein] (PMID 26607349)
- Sodium Selenite inhibits the reaction [Cadmium Chloride results in increased expression of BAX protein] (PMID 26607349)
- [Cadmium Chloride results in increased abundance of Cadmium] which results in increased expression of BBC3 mRNA (PMID 33891997)
- Cadmium Chloride promotes the reaction [MIR125A mRNA mutant form results in decreased expression of BCL2 protein] (PMID 26607349)
- [Cadmium Chloride results in increased abundance of Cadmium] which results in decreased expression of BCL2 mRNA (PMID 33493553)
- [Cadmium Chloride results in increased abundance of Cadmium] which results in decreased expression of BCL2 protein (PMID 33493553)
- MIR125A mRNA inhibits the reaction [Cadmium Chloride results in decreased expression of BCL2 protein] (PMID 26607349)
- Sodium Selenite inhibits the reaction [Cadmium Chloride promotes the reaction [MIR125A mRNA mutant form results in decreased expression of BCL2 protein]] (PMID 26607349)
- Sodium Selenite inhibits the reaction [Cadmium Chloride results in decreased expression of BCL2 protein] (PMID 26607349)
- [Cadmium Chloride results in increased abundance of Cadmium] which results in increased expression of BCL2L11 mRNA (PMID 33891997)
- [Cadmium Chloride results in increased abundance of Cadmium] which results in increased expression of CASP1 mRNA (PMID 33592257, 34416349)
- [Cadmium Chloride results in increased abundance of Cadmium] which results in increased expression of CASP1 protein (PMID 33592257)
- [Cadmium Chloride results in increased abundance of Cadmium] which results in increased expression of CASP12 protein (PMID 33891997)
- Acetylcysteine inhibits the reaction [Cadmium Chloride results in increased activity of CASP3 protein] (PMID 17383151)
- [Cadmium Chloride co-treated with MIR125A mRNA mutant form] results in increased expression of CASP3 protein (PMID 26607349)
- [Cadmium Chloride results in increased abundance of Cadmium] which results in increased cleavage of CASP3 protein (PMID 34416349)
- [Cadmium Chloride results in increased abundance of Cadmium] which results in increased expression of and results in increased cleavage of CASP3 protein (PMID 33891997)
- [Cadmium Chloride results in increased abundance of Cadmium] which results in increased expression of CASP3 mRNA (PMID 33493553, 33891997)
- [Cadmium Chloride results in increased abundance of Cadmium] which results in increased expression of CASP3 protein (PMID 33493553)
- MIR125A mRNA inhibits the reaction [Cadmium Chloride results in increased expression of CASP3 protein] (PMID 26607349)
- oxalomalic acid promotes the reaction [Cadmium Chloride results in increased cleavage of CASP3 protein] (PMID 16785314)
- Selenium inhibits the reaction [Cadmium Chloride results in increased activity of CASP3 protein] (PMID 17383151)
- Sodium Selenite inhibits the reaction [[Cadmium Chloride co-treated with MIR125A mRNA mutant form] results in increased expression of CASP3 protein] (PMID 26607349)
- Sodium Selenite inhibits the reaction [Cadmium Chloride results in increased expression of CASP3 protein] (PMID 26607349)
- [Cadmium Chloride co-treated with MIR125A mRNA mutant form] results in increased expression of CASP9 protein (PMID 26607349)
- [Cadmium Chloride results in increased abundance of Cadmium] which results in increased cleavage of CASP9 protein (PMID 33891997)
- [Cadmium Chloride results in increased abundance of Cadmium] which results in increased expression of CASP9 mRNA (PMID 33493553)
- MIR125A mRNA inhibits the reaction [Cadmium Chloride results in increased expression of CASP9 protein] (PMID 26607349)
- Sodium Selenite inhibits the reaction [[Cadmium Chloride co-treated with MIR125A mRNA mutant form] results in increased expression of CASP9 protein] (PMID 26607349)
- Sodium Selenite inhibits the reaction [Cadmium Chloride results in increased expression of CASP9 protein] (PMID 26607349)
- [Cadmium Chloride results in increased abundance of Cadmium] which results in decreased activity of CAT protein (PMID 33493553)
- [Cadmium Chloride results in increased abundance of Cadmium] which results in decreased expression of CAT mRNA (PMID 33493553)
- [Cadmium Chloride results in increased abundance of Cadmium] which results in increased expression of CAT mRNA (PMID 34416349)
- CAT inhibits the reaction [Cadmium Chloride results in increased expression of HSPA5 mRNA] (PMID 18086661)
- [Cadmium Chloride results in increased abundance of Cadmium] which results in increased expression of CCL2 mRNA (PMID 34416349)
- [Cadmium Chloride results in increased abundance of Cadmium] which results in decreased expression of CCL24 mRNA (PMID 34416349)
- bafilomycin A inhibits the reaction [Cadmium Chloride results in decreased expression of CLIC5 protein] (PMID 20576581)
- benzyloxycarbonylleucyl-leucyl-leucine aldehyde promotes the reaction [Cadmium Chloride results in decreased expression of CLIC5 protein] (PMID 20576581)
- Cycloheximide promotes the reaction [Cadmium Chloride results in decreased expression of CLIC5 protein] (PMID 20576581)
- [Cadmium Chloride results in increased abundance of Cadmium] which results in decreased expression of COL3A1 mRNA (PMID 34416349)
- [Cadmium Chloride results in increased abundance of Cadmium] which results in increased expression of COL4A1 mRNA (PMID 34416349)
- [Cadmium Chloride results in increased abundance of Cadmium] which results in decreased expression of CORT protein (PMID 34416349)
- [Cadmium Chloride results in increased abundance of Cadmium] which results in increased expression of COX4 mRNA (PMID 34416349)
- [Cadmium Chloride results in increased abundance of Cadmium] which results in increased expression of CPT1A mRNA (PMID 34416349)
- [Cadmium Chloride results in increased abundance of Cadmium] which results in increased expression of CREB1 protein (PMID 37806098)
- [Cadmium Chloride results in increased abundance of Cadmium] which results in increased expression of CXCL8 mRNA (PMID 33891997)
- [Cadmium Chloride results in increased abundance of Cadmium] which results in increased expression of CXCL9 mRNA (PMID 34416349)
- [Cadmium Chloride results in increased abundance of Cadmium] which results in increased expression of CYCS mRNA (PMID 33493553)
- [Cadmium Chloride results in increased abundance of Cadmium] which results in increased expression of CYP1A1 mRNA (PMID 37806098)
- [Cadmium Chloride results in increased abundance of Cadmium] which results in increased expression of CYP2A1 mRNA (PMID 37806098)
- [Cadmium Chloride results in increased abundance of Cadmium] which results in increased expression of CYP2E1 mRNA (PMID 37806098)
- [Cadmium Chloride results in increased abundance of Cadmium] which results in increased expression of CYP3A2 mRNA (PMID 37806098)
- 4-(2-aminoethyl)benzenesulfonylfluoride inhibits the reaction [Cadmium Chloride results in increased expression of DDIT3 mRNA] (PMID 17464326)
- Acetylcysteine inhibits the reaction [Cadmium Chloride results in increased expression of DDIT3 mRNA] (PMID 18086661)
- [Cadmium Chloride results in increased abundance of Cadmium] which results in increased expression of DDIT3 mRNA (PMID 33891997)
- [Cadmium Chloride results in increased abundance of Cadmium] which results in increased expression of DDIT3 protein (PMID 33891997)
- SOD2 inhibits the reaction [Cadmium Chloride results in increased expression of DDIT3 mRNA] (PMID 18086661)
- [Cadmium Chloride results in increased abundance of Cadmium] which results in decreased expression of DENR mRNA (PMID 33592257)
- [Cadmium Chloride results in increased abundance of Cadmium] which results in increased expression of DNM1L mRNA (PMID 33493553, 37806098)
- [Cadmium Chloride results in increased abundance of Cadmium] which results in increased expression of DNM1L protein (PMID 33493553, 37806098)
- [Cadmium Chloride results in increased abundance of Cadmium] which results in increased expression of EIF2A mRNA (PMID 33891997)
- [Cadmium Chloride results in increased abundance of Cadmium] which results in increased expression of EIF2A protein (PMID 33891997)
- [Cadmium Chloride results in increased abundance of Cadmium] which results in increased expression of EIF2AK3 mRNA (PMID 33891997)
- [Cadmium Chloride results in increased abundance of Cadmium] which results in increased expression of EIF2AK3 protein (PMID 33891997)
- [Cadmium Chloride results in increased abundance of Cadmium] which results in increased expression of ERN1 protein (PMID 33891997)
- [Cadmium Chloride results in increased abundance of Cadmium] which results in increased expression of ERO1A mRNA (PMID 33891997)
- [Cadmium Chloride results in increased abundance of Cadmium] which results in decreased expression of FIS1 mRNA (PMID 33592257)
- [Cadmium Chloride results in increased abundance of Cadmium] which results in increased expression of FN1 mRNA (PMID 34416349)
- [Cadmium Chloride results in increased abundance of Cadmium] which results in increased expression of FN1 protein (PMID 34416349)
- 1,2-bis(2-aminophenoxy)ethane N,N,N',N'-tetraacetic acid acetoxymethyl ester inhibits the reaction [Cadmium Chloride results in increased expression of FOS mRNA] (PMID 7564105)
- 1-(5-Isoquinolinesulfonyl)-2-Methylpiperazine inhibits the reaction [Cadmium Chloride results in increased expression of FOS mRNA] (PMID 7564105)
- Acetylcysteine inhibits the reaction [Cadmium Chloride results in increased expression of FOS mRNA] (PMID 18086661)
- [Cadmium Chloride results in increased abundance of Cadmium] which results in decreased expression of GCLC mRNA (PMID 33493553)
- [Cadmium Chloride results in increased abundance of Cadmium] which results in decreased expression of GCLM mRNA (PMID 33493553)
- GLRX protein inhibits the reaction [Cadmium Chloride results in increased cleavage of PARP1 protein] (PMID 16785314)
- IDH2 protein inhibits the reaction [Cadmium Chloride results in decreased activity of GLRX protein] (PMID 16785314)
- oxalomalic acid promotes the reaction [Cadmium Chloride results in decreased activity of GLRX protein] (PMID 16785314)
- [Cadmium Chloride results in increased abundance of Cadmium] which results in decreased expression of GPX1 mRNA (PMID 33493553)
- [Cadmium Chloride results in increased abundance of Cadmium] which results in decreased expression of GPX4 mRNA (PMID 33493553)
- [Cadmium Chloride results in increased abundance of Cadmium] which results in increased expression of GPX4 mRNA (PMID 34416349)
- [Cadmium Chloride results in increased abundance of Cadmium] which results in increased expression of GSTO1 mRNA (PMID 34416349)
- [Cadmium Chloride results in increased abundance of Cadmium] which results in decreased expression of HIF1A mRNA (PMID 33493553)
- [Cadmium Chloride results in increased abundance of Cadmium] which results in decreased expression of HIF1A protein (PMID 33493553)
- [Cadmium Chloride results in increased abundance of Cadmium] which results in increased expression of HK2 mRNA (PMID 34416349)
- [Cadmium Chloride results in increased abundance of Cadmium] which results in decreased expression of HMOX1 mRNA (PMID 33493553)
- [Cadmium Chloride results in increased abundance of Cadmium] which results in increased expression of HMOX1 mRNA (PMID 33592257, 34416349)
- [Cadmium Chloride results in increased abundance of Cadmium] which results in increased expression of HMOX1 protein (PMID 33592257)
- Acetylcysteine inhibits the reaction [Cadmium Chloride results in increased expression of HSP90B1 mRNA] (PMID 18086661)
- [Cadmium Chloride results in increased abundance of Cadmium] which results in increased expression of HSP90B1 mRNA (PMID 33891997)
- [Cadmium Chloride results in increased abundance of Cadmium] which results in increased expression of HSP90B1 protein (PMID 33891997)
- Acetylcysteine inhibits the reaction [Cadmium Chloride results in increased expression of HSPA5 mRNA] (PMID 18086661)
- [Cadmium Chloride results in increased abundance of Cadmium] which results in increased expression of HSPA5 mRNA (PMID 33891997)
- [Cadmium Chloride results in increased abundance of Cadmium] which results in increased expression of HSPA5 protein (PMID 33891997)
- Cycloheximide inhibits the reaction [Cadmium Chloride results in increased expression of HSPA5 protein] (PMID 16759985)
- Dactinomycin inhibits the reaction [Cadmium Chloride results in increased expression of HSPA5 protein] (PMID 16759985)
- HSPA5 results in decreased susceptibility to Cadmium Chloride (PMID 17464326, 20600546)
- SOD2 inhibits the reaction [Cadmium Chloride results in increased expression of HSPA5 mRNA] (PMID 18086661)
- SOD2 inhibits the reaction [Cadmium Chloride results in increased expression of HSPA5 protein] (PMID 18086661)
- HYOU1 results in decreased susceptibility to Cadmium Chloride (PMID 17464326)
- Dithiothreitol inhibits the reaction [Cadmium Chloride results in decreased activity of IDH2 protein] (PMID 16785314)
- Glutathione inhibits the reaction [Cadmium Chloride results in decreased activity of IDH2 protein] (PMID 16785314)
- IDH2 protein results in decreased susceptibility to Cadmium Chloride (PMID 16785314)
- [oxalomalic acid results in decreased activity of IDH2 protein] which results in increased susceptibility to Cadmium Chloride (PMID 16785314)
- [Cadmium Chloride results in increased abundance of Cadmium] which results in increased expression of IFNG mRNA (PMID 33592257, 33891997)
- [Cadmium Chloride results in increased abundance of Cadmium] which results in increased expression of IFNG protein (PMID 37806098)
- [Cadmium Chloride results in increased abundance of Cadmium] which results in increased expression of IKBKB mRNA (PMID 33592257)
- [Cadmium Chloride results in increased abundance of Cadmium] which results in decreased expression of IL10 mRNA (PMID 33592257, 34416349)
- [Cadmium Chloride results in increased abundance of Cadmium] which results in decreased expression of IL13 mRNA (PMID 33891997)
- [Cadmium Chloride results in increased abundance of Cadmium] which results in increased expression of IL17A mRNA (PMID 33592257)
- [Cadmium Chloride results in increased abundance of Cadmium] which results in increased expression of IL18 mRNA (PMID 33592257, 34416349)
- [Cadmium Chloride results in increased abundance of Cadmium] which results in increased expression of IL1A mRNA (PMID 33592257)
- [Cadmium Chloride results in increased abundance of Cadmium] which results in increased expression of IL1B mRNA (PMID 33592257, 34416349)
- [Cadmium Chloride results in increased abundance of Cadmium] which results in increased expression of IL1B protein (PMID 33592257)
- [Cadmium Chloride results in increased abundance of Cadmium] which results in increased expression of IL2 mRNA (PMID 33592257)
- [Cadmium Chloride results in increased abundance of Cadmium] which results in increased expression of IL2 protein (PMID 37806098)
- [Cadmium Chloride results in increased abundance of Cadmium] which results in decreased expression of IL4 mRNA (PMID 33891997, 34416349)
- [Cadmium Chloride results in increased abundance of Cadmium] which results in increased expression of IL4 protein (PMID 37806098)
- [Cadmium Chloride results in increased abundance of Cadmium] which results in increased expression of IL6 mRNA (PMID 33592257, 33891997, 34416349)
- [Cadmium Chloride results in increased abundance of Cadmium] which results in increased expression of IL7 mRNA (PMID 33592257)
- [Cadmium Chloride results in increased abundance of Cadmium] which results in increased expression of ITPR1 mRNA (PMID 33891997)
- [Cadmium Chloride results in increased abundance of Cadmium] which results in increased expression of JUN protein (PMID 33891997)
- [Cadmium Chloride results in increased abundance of Cadmium] which results in increased expression of LDHA mRNA (PMID 34416349)
- bafilomycin A inhibits the reaction [Cadmium Chloride results in decreased expression of LRP2 protein] (PMID 20576581)
- benzyloxycarbonylleucyl-leucyl-leucine aldehyde promotes the reaction [Cadmium Chloride results in decreased expression of LRP2 protein] (PMID 20576581)
- Cycloheximide promotes the reaction [Cadmium Chloride results in decreased expression of LRP2 protein] (PMID 20576581)
- 1,2-bis(2-aminophenoxy)ethane N,N,N',N'-tetraacetic acid acetoxymethyl ester inhibits the reaction [Cadmium Chloride results in increased phosphorylation of MAPK8 protein] (PMID 10696784)
